enabled by YDL114W Scer
GO-CAM causal activity model. Organism: Saccharomyces cerevisiae S288C.
Gene products: YDL114W

Activities:
1. activity of YDL114W [GO_REF:0000015]
   occurs in: cellular_component [GO_REF:0000015]
   part of: biological_process [GO_REF:0000015]